Some KRAS signaling pathways mediating PC mentioned in this review
Proteomics in pancreatic cancer. Fei Cai, et al. Biomark Res. 2025;13(NA). PMC12232871, F7

Some KRAS signaling pathways mediating PC mentioned in this review. KRAS is activated through the binding of ligands and receptors and transmits signals to multiple downstream signaling pathways. On the one hand, it affects endocytosis, exocytosis and the distribution of receptors on the cell membrane. On the other hand, it regulates the expression of various genes in the nucleus, playing a role in multiple physiological processes in tumor cells. “↑” indicates activation, stimulation or promotion, whereas “⊥” indicates inhibition, suppression or decrease. Abbreviations: PLC, phospholipase C; PI3K, phosphoinositide 3-kinase; PIP3, phosphatidylinositol 3,4,5-trisphosphate; NF-κB, nuclear factor kappa-B; mTOR, mammalian target of rapamycin; eIF5A, eukaryotic translation initiation factor 5 A; PEAK1, pseudopodium enriched atypical kinase 1; YAP, myelocytomatosis oncogene; MEK, mitogen-activated protein kinase/extracellular signal-regulated kinase; RAF, Proto-Oncogene Serine/Threonine-Protein Kinase; ERK, extracellular regulated kinase; RPIA, ribose 5-phosphate isomerase A; Non-Ox PPP, the non-oxidative oxidative branch of the pentose phosphate pathway; Ru5P, ribulose 5-phosphate; G6P, glucose-6-phosphatase G-6-pase. The figure was created with BioGDP.com (https://BioGDP.com)

Text mining of the figure suggests these Homo sapiens genes: KRAS, RALB, RALA, EIF5A, SRC, EGFR, PEAK1, MTOR, RPIA, MYC
